Organism: Homo sapiens
Source: CORUM
Cell line: HCT-116, N87, SNU-1, SNU-638, HeLa, AGS, KATO-III, and SNU-16 cells
Purification: anti bait coimmunoprecipitation
Reference: PMID 10748105

Subunits (2):
- MLH1 (mutL homolog 1): DNA mismatch repair protein Mlh1
- PMS2 (PMS1 homolog 2, mismatch repair system component): Mismatch repair endonuclease PMS2

Complex: MutL-alpha complex
Normal levels of hMLH1 protein appear to be important in maintaining normal levels of hPMS1 and hPMS2 proteins, suggesting that PMS proteins are unstable in the absence of hMLH1.
Synonyms: MLH1-PMS2 complex
Functions: DNA binding; nucleus; DNA repair; DNA damage response
